Relations of Homo sapiens MAGEA2B in Comparative Toxicogenomics Database, through Pathway Commons

MAGEA2B is affected by 5-aza-2'-deoxycytidine [PMID 21856257]; aflatoxin B1 [PMID 27153756]; butanal [PMID 26079696]; valproic acid [PMID 29154799].